MNXR111264: beta-hexachlorocyclohexane halidohydrolase

Reaction: H(+) (MNXM1) + beta-2,3,4,5,6-Pentachlorocyclohexanol (MNXM5066) + chloride (MNXM735978) = beta-hexachlorocyclohexane (MNXM738884) + H2O (WATER)
Mass and charge balanced.
Compounds:
- H(+) (MNXM1; mnx:PROTON), H, charge 1, SMILES [H+]
- beta-2,3,4,5,6-Pentachlorocyclohexanol (MNXM5066; chebi:80364), C6H7Cl5O, charge 0, SMILES O[C@@H]1[C@@H](Cl)[C@H](Cl)[C@@H](Cl)[C@H](Cl)[C@H]1Cl
- chloride (MNXM735978; chebi:17996), Cl, charge -1, SMILES [Cl-]
- beta-hexachlorocyclohexane (MNXM738884; chebi:28428), C6H6Cl6, charge 0, SMILES Cl[C@H]1[C@H](Cl)[C@@H](Cl)[C@H](Cl)[C@@H](Cl)[C@@H]1Cl
- H2O (WATER; mnx:WATER), H2O, charge 0, SMILES [H]O[H]
EC numbers: 3.8.1.5 (haloalkane dehalogenase)

The same reaction in each source database:
- KEGG R07669 (beta-hexachlorocyclohexane halidohydrolase): beta-1,2,3,4,5,6-Hexachlorocyclohexane + H2O <=> beta-2,3,4,5,6-Pentachlorocyclohexanol + Hydrochloric acid
- ModelSEED rxn07484 (beta-hexachlorocyclohexane halidohydrolase; R07669): H2O + beta-BHC = H+ + Cl- + beta-2,3,4,5,6-Pentachlorocyclohexanol
